MNXR196866: reaction in the MetaNetX namespace

Reaction: FMNH2 + H(+) + 3-(N-morpholino)propanesulfonate + O2 = FMN + 3-(N-morpholino)propanal + sulfite + H2O
Mass and charge balanced.
Compounds:
- FMNH2 (MNXM1107623; chebi:57618), C17H21N4O9P, charge -2, SMILES CC1=C(C)C=C2C(=C1)NC1=C(NC(=O)NC1=O)N2C[C@H](O)[C@H](O)[C@H](O)COP(=O)([O-])[O-]
- H(+) (MNXM1; mnx:PROTON), H, charge 1, SMILES [H+]
- 3-(N-morpholino)propanesulfonate (MNXM734847; chebi:39075), C7H14NO4S, charge -1, SMILES O=S(=O)([O-])CCCN1CCOCC1
- O2 (MNXM735438; chebi:15379), O2, charge 0, SMILES O=O
- FMN (MNXM1364147; chebi:17621), C17H21N4O9P, charge 0, SMILES CC1=C(C)C=C2C(=C1)N=C1C(=O)NC(=O)N=C1N2C[C@H](O)[C@H](O)[C@H](O)COP(=O)(O)O
- 3-(N-morpholino)propanal (MNXM148643; metacycM:CPD-16549), C7H13NO2, charge 0, SMILES O=CCCN1CCOCC1
- sulfite (MNXM726339; chebi:17359), O3S, charge -2, SMILES O=S([O-])[O-]
- H2O (WATER; mnx:WATER), H2O, charge 0, SMILES [H]O[H]

The same reaction in each source database:
- ModelSEED rxn45854: O2 + FMNH2 + MOPS = H2O + FMN + Sulfite + 3-(N-morpholino)propanal
